Coenzyme A biosynthesis in Tolumonas auensis (strain DSM 9187 / NBRC 110442 / TA 4)

Class: Cofactor biosynthesis

Sub-pathway: CoA from (R)-pantothenate
Step 4 of 5: Phosphopantetheine adenylyltransferase, gene coaD (Tola_0132), UniProt C4L7W3, EC 2.7.7.3
  (R)-4'-phosphopantetheine + ATP + H(+) = 3'-dephospho-CoA + diphosphate [RHEA:19801]
  Cofactors: Mg(2+)
  Location: Cytoplasm
  Function: Reversibly transfers an adenylyl group from ATP to 4'-phosphopantetheine, yielding dephospho-CoA (dPCoA) and pyrophosphate.
  Evidence for the pathway: by sequence model
